Organism: Homo sapiens
Source: scConnect, family

Members (3):
1. IL12RB1, IL12RB2, IL23R

Category: IL-12 receptor family